Cholesterol degradation in Mycobacterium tuberculosis (strain CDC 1551 / Oshkosh)

Class: Steroid metabolism

Member: Cholesterol oxidase, gene choD (MT3517), UniProt P9WMV8, EC 1.1.3.6, 5.3.3.1
  cholesterol + O2 => cholest-5-en-3-one + H2O2 [RHEA:32183]
  cholest-5-en-3-one => cholest-4-en-3-one [RHEA:32187]
  Cofactors: FAD
  Location: Secreted
  Function: Bifunctional enzyme that catalyzes the oxidation and isomerization of cholesterol to cholestenone (cholest-4-en-3-one), an initial step in the cholesterol degradation process (By similarity). Contributes to virulence (By similarity).
  Evidence for the pathway: by similarity
Member: Steroid C26-monooxygenase, gene cyp125 (MT3649), UniProt P9WPP0, EC 1.14.15.29
  cholest-4-en-3-one + 6 reduced [2Fe-2S]-[ferredoxin] + 3 O2 + 5 H(+) = (25S)-3-oxocholest-4-en-26-oate + 6 oxidized [2Fe-2S]-[ferredoxin] + 4 H2O [RHEA:51564] PMID:20545858
  Cofactors: heme
  Evidence for the pathway: curator inference (PMID:20545858)
Member: Steroid C26-monooxygenase, gene cyp142 (MT3619), UniProt P9WPL4, EC 1.14.15.28
  cholest-4-en-3-one + 6 reduced [2Fe-2S]-[ferredoxin] + 3 O2 + 5 H(+) = (25R)-3-oxocholest-4-en-26-oate + 6 oxidized [2Fe-2S]-[ferredoxin] + 4 H2O [RHEA:49996]
  Cofactors: heme
  Evidence for the pathway: by similarity
Member: Cholesterol ring-cleaving hydrolase IpdA subunit, gene ipdA (MT3655), UniProt P9WPW0, EC 4.1.99.-
  (3E)-2-(2-carboxylatoethyl)-3-methyl-6-oxocyclohex-1-ene-1-carboxyl-CoA + H2O => 6-methyl-3,7-dioxodecanedioyl-CoA [RHEA:66364]
  Function: Involved in the final steps of cholesterol and steroid degradation. Opens the last steroid ring of cholesterol by catalyzing the hydrolysis of (3E)-2-(2-carboxylatoethyl)-3-methyl-6-oxocyclohex-1-ene-1-carboxyl-CoA (COCHEA-CoA) to 6-methyl-3,7-dioxodecanedioyl-CoA (MeDODA-CoA).
  Evidence for the pathway: by similarity
Member: Cholesterol ring-cleaving hydrolase IpdB subunit, gene ipdB (MT3656), UniProt P9WPV8, EC 4.1.99.-
  (3E)-2-(2-carboxylatoethyl)-3-methyl-6-oxocyclohex-1-ene-1-carboxyl-CoA + H2O => 6-methyl-3,7-dioxodecanedioyl-CoA [RHEA:66364]
  Function: Involved in the final steps of cholesterol and steroid degradation. Opens the last steroid ring of cholesterol by catalyzing the hydrolysis of (3E)-2-(2-carboxylatoethyl)-3-methyl-6-oxocyclohex-1-ene-1-carboxyl-CoA (COCHEA-CoA) to 6-methyl-3,7-dioxodecanedioyl-CoA (MeDODA-CoA).
  Evidence for the pathway: by similarity
